Organism: Marinobacter nauticus (strain ATCC 700491 / DSM 11845 / VT8) (Marinobacter aquaeolei)

Sub-pathway: (S)-tetrahydrodipicolinate from L-aspartate
Step 3 of 4: 4-hydroxy-tetrahydrodipicolinate synthase, gene dapA (Maqu_1691), UniProt A1U1A6, EC 4.3.3.7
  L-aspartate 4-semialdehyde + pyruvate = (2S,4S)-4-hydroxy-2,3,4,5-tetrahydrodipicolinate + H2O + H(+) [RHEA:34171]
  Location: Cytoplasm
  Evidence for the pathway: by sequence model

Sub-pathway: LL-2,6-diaminopimelate from (S)-tetrahydrodipicolinate (succinylase route)
Step 3 of 3: Succinyl-diaminopimelate desuccinylase, gene dapE (Maqu_2554), UniProt A1U3R0, EC 3.5.1.18
  N-succinyl-(2S,6S)-2,6-diaminopimelate + H2O = (2S,6S)-2,6-diaminopimelate + succinate [RHEA:22608]
  Cofactors: Zn(2+), Co(2+)
  Evidence for the pathway: by sequence model

Pathway: L-lysine biosynthesis via DAP pathway (amino-acid biosynthesis) in Marinobacter nauticus (strain ATCC 700491 / DSM 11845 / VT8) (Marinobacter aquaeolei).
